Csf2rb+Il5ra
Organism: Mus musculus

Ligands in cell-cell communication lists:
- Il5 (Interleukin-5): listed by LIANA mouse consensus